A biosynthetic gene cluster
Organism: Streptomyces cinnamoneus (NCBI taxon 53446)
Biosynthetic class: other
Locus: NZ_NHZO01000168.1, positions 815430-824394
Annotation: completeness unknown, quality questionable, entry retired (Duplicate of BGC0001468).

Genes, in cluster order
BLA24_RS33515 (WP_099202834.1; 300 aa, - strand): isopenicillin N synthase family oxygenase. predicted role: biosynthetic, additional; domains 2OG-FeII_Oxy
BLA24_RS33520 (WP_099202835.1; 296 aa, - strand): hypothetical protein. predicted role: biosynthetic, additional; domains 2OG-FeII_Oxy
BLA24_RS33525 (WP_099202914.1; 297 aa, - strand): hypothetical protein. predicted role: biosynthetic, additional; domains 2OG-FeII_Oxy
BLA24_RS33530 (WP_099202836.1; 488 aa, - strand): cytochrome P450. predicted role: biosynthetic, additional; domains p450
BLA24_RS33535 (WP_099202837.1; 305 aa, - strand): 2OG-Fe(II) oxygenase. predicted role: biosynthetic, additional; domains 2OG-FeII_Oxy
BLA24_RS33540 (WP_099202838.1; 325 aa, - strand): isopenicillin N synthase family oxygenase. predicted role: biosynthetic, additional; domains 2OG-FeII_Oxy
BLA24_RS33545 (WP_099202916.1; 241 aa, - strand): tRNA-dependent cyclodipeptide synthase. predicted role: biosynthetic; domains CDPS
BLA24_RS33550 (WP_099202839.1; 473 aa, + strand): MFS transporter. predicted role: transport

References: PMID 29053243, PMID 29500259

This cluster makes bicyclomycin (MIBiG BGC0001530).

Compounds
bicyclomycin: C12H18N2O7, 302.1114 Da; SMILES [H][C@](O)([C@@](C)(O)CO)[C@@]12NC(=O)[C@@](O)(NC1=O)C(=C)CCO2; bioactivity: antibacterial; database ids npatlas:NPA09159

See also: BGC0001468